Reaction: S-adenosyl-L-homocysteine (MNXM1102167) + a 2'-O-methylcytidine4 in tRNAGly (GCC) (MNXM14308) + H(+) (MNXM1) = S-adenosyl-L-methionine (MNXM1363767) + a cytidine4 in tRNAGly (MNXM16995)
Mass and charge balanced.
Compounds:
- S-adenosyl-L-homocysteine (MNXM1102167; chebi:57856), C14H20N6O5S, charge 0, SMILES NC1=NC=NC2=C1N=CN2[C@@H]1O[C@H](CSCC[C@H]([NH3+])C(=O)[O-])[C@@H](O)[C@H]1O
- a 2'-O-methylcytidine4 in tRNAGly (GCC) (MNXM14308; metacycM:2-O-MeCytidine4-tRNAGLY-GCC), C10H13N3O11P2*2, charge -2, SMILES [*]OP(=O)([O-])OC[C@H]1O[C@@H](N2C=CC(N)=NC2=O)[C@H](OC)[C@@H]1OP(=O)([O-])O[*]
- H(+) (MNXM1; mnx:PROTON), H, charge 1, SMILES [H+]
- S-adenosyl-L-methionine (MNXM1363767; chebi:59789), C15H23N6O5S, charge 1, SMILES C[S+](CC[C@H]([NH3+])C(=O)[O-])C[C@H]1O[C@@H](N2C=NC3=C2N=CN=C3N)[C@H](O)[C@@H]1O
- a cytidine4 in tRNAGly (MNXM16995; metacycM:Cytidine4-tRNAGly-GCC), C9H11N3O11P2*2, charge -2, SMILES [*]OP(=O)([O-])OC[C@H]1O[C@@H](N2C=CC(N)=NC2=O)[C@H](O)[C@@H]1OP(=O)([O-])O[*]

The same reaction in each source database:
- MetaCyc: S-adenosyl-L-methionine + a cytidine4 in tRNAGly => S-adenosyl-L-homocysteine + a 2'-O-methylcytidine4 in tRNAGly (GCC) + H+
- ModelSEED: S-Adenosyl-L-methionine + Cytidine4-tRNAGly-GCC = S-Adenosyl-homocysteine + H+ + 2-O-MeCytidine4-tRNAGLY-GCC

Names: TRM13; RXN-12478.c; S-adenosyl-L-methionine:tRNAPro/His/Gly(GCC) (cytidine/adenosine4-2'-O)-methyltransferase; Trm13p; tRNA:Xm4 modification enzyme; tRNA:m4X modification enzyme; tRNA:m(4)X modification enzyme
EC numbers: 2.1.1.225 (tRNA:m(4)X modification enzyme)
Source identifiers: MetaCyc RXN-12478, ModelSEED rxn22938
MetaNetX MNXR117586
